2-(4-morpholino)ethyl-1-phenylcyclohexane-1-carboxylate
Mus musculus, Comparative Toxicogenomics Database, MeSH C071738

Interactions in context:
- [2-(4-morpholino)ethyl-1-phenylcyclohexane-1-carboxylate co-treated with Resveratrol] affects the phosphorylation of GRIN1 protein (PMID 24885036)
- [2-(4-morpholino)ethyl-1-phenylcyclohexane-1-carboxylate co-treated with Resveratrol] affects the phosphorylation of PRKAA1 protein (PMID 24885036)
- [2-(4-morpholino)ethyl-1-phenylcyclohexane-1-carboxylate binds to and results in increased activity of SIGMAR1 protein] which results in decreased susceptibility to Scopolamine (PMID 12028363)
- [2-(4-morpholino)ethyl-1-phenylcyclohexane-1-carboxylate co-treated with Resveratrol] affects the expression of SIRT1 protein (PMID 24885036)
- [2-(4-morpholino)ethyl-1-phenylcyclohexane-1-carboxylate co-treated with Resveratrol] affects the acetylation of TRP53 protein (PMID 24885036)
